MNXR206260: reaction in the MetaNetX namespace

Reaction: 1-Eicosapentenoylglycerophosphocholine (Delta 5, 8, 11, 14, 17), Sn1-Lpc (20:5) + R total 2 position = Phosphatidylcholine + H2O
Not balanced or not checked.

The same reaction in each source database:
- VMH PCHOLN205_HSPLA2: Water + Phosphatidylcholine => h + R total 2 position + 1-Eicosapentenoylglycerophosphocholine (Delta 5, 8, 11, 14, 17), Sn1-Lpc (20:5)
